Organism: Homo sapiens
Source: CORUM
Cell line: HEK293 cells
Purification: anti bait coimmunoprecipitation
Reference: PMID 25361009

Subunits (4):
- EGLN1 (egl-9 family hypoxia inducible factor 1): Egl nine homolog 1
- HIF1A (hypoxia inducible factor 1 subunit alpha): Hypoxia-inducible factor 1-alpha
- PLD1 (phospholipase D1): Phospholipase D1
- VHL (von Hippel-Lindau tumor suppressor): von Hippel-Lindau disease tumor suppressor

Complex: EGLN1-HIF1A-PLD1-VHL complex
Phospholipase D1 (PLD1) interacts with PHD2 (EGLN1) and HIF1A and promotes PHD2-VHL-HIF1alpha complex formation to accelerate HIF-1alpha degradation under normoxia. Protein interactions of PLD1 with HIF-1alpha, PHD2 and VHL are abolished under hypoxia (PMID: 27800508).
Synonyms: HIF-1alpha-PLD1-PHD2-VHL complex
Functions: intracellular oxygen homeostasis; regulation of proteasomal protein catabolic process; regulation of cellular response to hypoxia; regulation of hypoxia-inducible factor-1alpha signaling pathway
